# aldehyde:quinone oxidoreductase
KEGG reaction R10912

Equation:
Aldehyde + Quinone + H2O <=> Fatty acid + Hydroquinone

Compounds:
  H2O (C00001, H2O)
  Aldehyde (C00071, CHOR)
  Fatty acid (C00162, CHO2R)
  Quinone (C15602)
  Hydroquinone (C15603)

Substrate-product pairs:
  Aldehyde / Fatty acid (RC00071)

Pathways:
  Fatty acid degradation (map00071)

Enzymes:
  1.2.99.4 Transferred to (EC 1.2.5.2)

Comment:
  general reaction
